Model showing possible mechanism for regulation of ovarian development by four key miRNA/gene pairs
Dynamic Changes in the Global MicroRNAome and Transcriptome Identify Key Nodes Associated With Ovarian Development in Chickens. Wenwen Wang, et al. Front Genet. 2018;9:491. PMC6206165, FIGURE 9

Model showing possible mechanism for regulation of ovarian development by four key miRNA/gene pairs. (I) Wnt/CTNNB1 signaling pathway in resting state; (II) Wnt/CTNNB1 signaling pathway is activated by the binding of a WNT to the FZD and LRP co-receptors; (III) TGF-beta pathway.

Automatic matches of the figure's words to Homo sapiens gene names (unchecked): SFRP4, FZD4, SMAD7, CTNNB1, SMURF2, SMURF1, SMAD3, SMAD4, CYP19A1, NR5A1, APC
